Integrated analyses reveal the response of peanut to phosphorus deficiency on phenotype, transcriptome and metabolome
Integrated analyses reveal the response of peanut to phosphorus deficiency on phenotype, transcriptome and metabolome. Qi Wu, et al. BMC Plant Biol. 2022;22:524. PMC9661748, F7

Candidate DAMs and metabolic pathway related to the low P responding. PAL, phenylalanine lyase; 4CL, 4-coumadin CoA ligase; CCR, cinnamoyl-CoA reductase; CAD, cinnamyl alcohol dehydrogenase; POD, peroxidase
